Reaction: nitrite (MNXM107) + NADP(+) (MNXM5) + catechol (MNXM731896) + H2O (WATER) = 2-nitrophenol (MNXM3468) + O2 (MNXM735438) + NADPH (MNXM738702)
Not balanced or not checked.

The same reaction in each source database:
- ModelSEED: NADPH + O2 + 4 H+ + 2-Nitrophenol = H2O + NADP + Nitrite + Catechol

Names: nitrophenol oxygenase; 2-NITROPHENOL-2-MONOOXYGENASE-RXN.c; 2-nitrophenol 2-monooxygenase; 2-nitrophenol oxygenase; 2-nitrophenol,NADPH:oxygen 2-oxidoreductase (2-hydroxylating,; 2-nitrophenol,NADPH:oxygen 2-oxidoreductase (2-hydroxylating, nitrite-forming); nitrite-forming)
EC numbers: 1.14.13.31 (2-nitrophenol 2-monooxygenase)
Source identifiers: ModelSEED rxn00597
MetaNetX MNXR134232
